Left side:
- deoxycholate: CHEBI:23614; formula C24H39O4, charge -1; SMILES C[C@H](CCC(=O)[O-])[C@H]1CC[C@H]2[C@@H]3CC[C@@H]4C[C@H](O)CC[C@]4(C)[C@H]3C[C@H](O)[C@]12C
- NADP(+) [NADP(3−)]: CHEBI:58349; formula C21H25N7O17P3, charge -3; SMILES NC(=O)c1ccc[n+]([C@@H]2O[C@H](COP(=O)([O-])OP(=O)([O-])OC[C@H]3O[C@@H](n4cnc5c(N)ncnc54)[C@H](OP(=O)([O-])[O-])[C@@H]3O)[C@@H](O)[C@H]2O)c1
Right side:
- 12alpha-hydroxy-3-oxo-5beta-cholan-24-oate [12α-hydroxy-3-oxo-5β-cholan-24-oate]: CHEBI:87734; formula C24H37O4, charge -1; SMILES C[C@H](CCC(=O)[O-])[C@H]1CC[C@H]2[C@@H]3CC[C@@H]4CC(=O)CC[C@]4(C)[C@H]3C[C@H](O)[C@]12C
- NADPH [NADPH(4−)]: CHEBI:57783; formula C21H26N7O17P3, charge -4; SMILES NC(=O)C1=CN([C@@H]2O[C@H](COP(=O)([O-])OP(=O)([O-])OC[C@H]3O[C@@H](n4cnc5c(N)ncnc54)[C@H](OP(=O)([O-])[O-])[C@@H]3O)[C@@H](O)[C@H]2O)C=CC1
- H(+) [hydron]: CHEBI:15378; formula H, charge 1; SMILES [H+]
Reaction SMILES (left to right): [H][C@]12CC[C@]3([H])[C@]([H])(C[C@H](O)[C@@]4(C)[C@@]3([H])CC[C@]4([H])[C@H](C)CCC(=O)[O-])[C@@]1(C)CC[C@@H](O)C2.NC(=O)C1=CC=C[N+]([C@@H]2O[C@H](COP(=O)([O-])OP(=O)([O-])OC[C@H]3O[C@@H](N4C=NC5=C4N=CN=C5N)[C@H](OP(=O)([O-])[O-])[C@@H]3O)[C@@H](O)[C@H]2O)=C1>>[H][C@]12CC[C@]3([H])[C@]([H])(C[C@H](O)[C@@]4(C)[C@@]3([H])CC[C@]4([H])[C@H](C)CCC(=O)[O-])[C@@]1(C)CCC(=O)C2.NC(=O)C1=CN([C@@H]2O[C@H](COP(=O)([O-])OP(=O)([O-])OC[C@H]3O[C@@H](N4C=NC5=C4N=CN=C5N)[C@H](OP(=O)([O-])[O-])[C@@H]3O)[C@@H](O)[C@H]2O)C=CC1.[H+]
Status: approved, chemically balanced.

Enzymes curated in Swiss-Prot (1 proteins, 1 organisms):
- Mediterraneibacter gnavus (strain ATCC 29149 / DSM 114966 / JCM 6515 / VPI C7-9) (Ruminococcus gnavus): baiA, 3alpha-hydroxysteroid dehydrogenase (A7B3K3; physiological direction left-to-right; experimental; PMID:26192599)

Literature: PMID:26192599

These participants make up RHEA:47480: deoxycholate + NADP(+) = 12alpha-hydroxy-3-oxo-5beta-cholan-24-oate + NADPH + H(+)
